SynGO synapse annotation of OPHN1
Organism: Homo sapiens
Type: Gene Ontology causal activity model
Rationale: Fig.1: "OPHN1-Homer interaction is critical for LTP" - "Whereas LTP-inducing stimuli produced a robust and long-lasting potentiation in control neurons, only an initial, transient increase in synaptic transmission was observed in simultaneously recorded neurons coexpressing OPHN1#2 shRNA and OPHN1Hom (Fig. 1A)." Fig.2: "OPHN1-Homer interaction is required for positioning EZ near PSD" - "Consistent with previous findings (Lu et al., 2007), we observed that in scr#1 shRNA-expressing neurons PSD-95-GFP puncta were nearly always associated with clathrin-DsRed (Fig. 2A). In OPHN1#2 shRNA-expressing neurons, however, we noted a considerable loss of PSD-associated clathrin puncta (Fig. 2A)." Fig.3: "Disruption of OPHN1-Homer interaction reduces the number of newly exocytosed AMPARs at synaptic sites in basal synaptic conditions" - "GluA1 exocytosis at synaptic sites was significantly reduced in neurons treated with pep-OPHN1Hom, compared with pep-contHom or no peptide-treated neurons (Fig. 3C,D). " Fig.4: "OPHN1-Homer interaction is essential for glycine-induced increase in receptor recycling/exocytosis and synaptic AMPAR number" - "glycine induced a robust increase in the amount of SEP-GluA1 at the spine surface of these neurons (Fig. 4A-C). In contrast, when neurons were pretreated with pep-OPHN1Hom, only a modest increase in synaptic SEP-GluA1 was observed upon glycine stimulation (Fig. 4A-C)...". Experimental description: - "Dissociated hippocampal neurons were prepared from E18 rats" - Species of over-expressed oligophrenin-1 (OPHN1) is human (traced back to PMID:22017989 ): "The OPHN1-EGFP construct was generated by inserting the human OPHN1 coding sequence into the mammalian expression vector pEGFP-N3 (enhanced GFP, Clontech). "
Gene products: OPHN1

Annotated activities:
1. activity of OPHN1 [PMID 24966368]
   part of: regulation of postsynaptic neurotransmitter receptor internalization (occurs in glutamatergic synapse (part of hippocampal formation)) [PMID 24966368]